Ortholog: glucarate dehydratase
KEGG ortholog K01706
Symbol: gudD
EC: 4.2.1.40

Reactions catalysed
D-Glucarate <=> 5-Dehydro-4-deoxy-D-glucarate + H2O (R02752)
D-Glucarate <=> 2-Dehydro-3-deoxy-D-glucarate + H2O (R08056)

Pathways
Ascorbate and aldarate metabolism (map00053)
Metabolic pathways (map01100)

Functional classification
Enzymes > 4. Lyases > 4.2  Carbon-oxygen lyases > 4.2.1  Hydro-lyases > 4.2.1.40  glucarate dehydratase

Genes in model organisms
Escherichia coli K-12 MG1655: gudD
Bacillus subtilis subsp. subtilis 168: gudD

Cross-references
COG: COG4948
GO: 0008872

References
Aghaie A et al. New insights into the alternative D-glucarate degradation pathway. J Biol Chem 283:15638-46 (2008) PMID:18364348
